A compound

Properties
Formula: C6H10O5
Exact mass: 162.0528
Mol weight: 162.14

Reactions
L-Fuconate <=> this compound + H2O (R03688, EC 4.2.1.68)
this compound + NAD+ <=> 2,4-Diketo-3-deoxy-L-fuconate + NADH + H+ (R10690, EC 1.1.1.434, 1.1.1.-)
this compound <=> Pyruvate + (S)-Lactaldehyde (R13181, EC 4.1.2.64)

Pathways
Fructose and mannose metabolism (map00051)
Metabolic pathways (map01100)
Microbial metabolism in diverse environments (map01120)

This compound is 2-Dehydro-3-deoxy-L-fuconate.
KEGG compound C03827
Also called: (4S,5S)-4,5-Dihydroxy-2-oxohexanoate

Cross-references
PubChem: 6570
ChEBI: 16950
J-GLOBAL: J2.751.180E
